RHEA:78707: archaeal arginyl aminopeptidase

Enzyme classification: EC 3.4.11.27, archaeal arginyl aminopeptidase
Equation: an N-terminal L-arginyl-L-aminoacyl-[protein] + H2O = an N-terminal L-alpha-aminoacyl-[protein] + L-arginine
Left side:
- an N-terminal L-arginyl-L-aminoacyl-[protein]: GENERIC:10638; reactive part N-terminal L-arginyl-L-alpha-amino acid residue (CHEBI:83562)
- H2O [water]: CHEBI:15377; formula H2O, charge 0; SMILES O
Right side:
- an N-terminal L-alpha-aminoacyl-[protein]: GENERIC:10636; reactive part N-terminal L-alpha-amino-acid residue (CHEBI:78597)
- L-arginine [L-argininium(1+)]: CHEBI:32682; formula C6H15N4O2, charge 1; SMILES NC(=[NH2+])NCCC[C@H]([NH3+])C(=O)[O-]
Reaction SMILES (left to right): *C(=O)[C@H](*)NC(=O)[C@@H]([NH3+])CCCNC(N)=[NH2+].[H]O[H]>>*C(=O)[C@H](*)[NH3+].NC(=[NH2+])NCCC[C@H]([NH3+])C(=O)[O-]
Status: approved, chemically balanced.
Cross-references: MetaCyc RXN-23973

Literature: PMID:25192005
